Candidate Homo sapiens genes, from OCR of the figure and alias matching: RHEB, RPS6, PTEN, BAD, BAX

Caption: Interactions between miRNAs and key components of the PI3K/AKT/mTOR signalling pathway in cancers. External growth factors and miRNAs activate the PI3K/AKT/mTOR pathway, which directly and indirectly results in tumorigenesis, inhibition of apoptosis and autophagy, and activation of proliferation. AKT, protein kinase B; mTOR, mammalian target of rapamycin; PDK1, phosphoinositide-dependent kinase 1; PI3K, phosphoinositide 3‐kinase; 4E-BP1, eukaryotic translation initiation factor 4E binding protein 1; RPS6, ribosomal protein S6; eIF4E, eukaryotic translation initiation factor 4E; PIP3, phosphatidylinositol 3,4,5-trisphosphate; BAD, Bcl2-related death protein
Paper: Small biomarkers with massive impacts: PI3K/AKT/mTOR signalling and microRNA crosstalk regulate nasopharyngeal carcinoma. Hai-Long LI, et al. Biomark Res. 2022;10:52. PMC9327212, F1
Pathway figure: Small biomarkers with massive impacts: PI3K/AKT/mTOR signalling and microRNA crosstalk regulate nasopharyngeal carcinoma
